Isoproterenol
Ovis aries, Comparative Toxicogenomics Database, MeSH D007545

Interactions in context:
- Isoproterenol promotes the reaction [Epinephrine promotes the reaction [SLC5A1 protein results in increased uptake of Glucose]] (PMID 12042442)

Effects on cell and tissue processes:
- Isoproterenol results in increased regulation of heart rate, in Heart (PMID 7867231)
